EC 4.3.1.27, threo-3-hydroxy-D-aspartate ammonia-lyase (SABIO-RK enzyme)
Other names: threo-3-hydroxy-D-aspartate ammonia-lyase (oxaloacetate-forming); D-threo-3-hydroxyaspartate dehydratase
Class: Lyases > Carbon-nitrogen lyases > Ammonia-lyases

Reactions measured:
- D-threo-3-Hydroxyaspartate <-> NH3 + Oxaloacetate